Text mining of the figure suggests these Homo sapiens genes: HTR1B

Caption: A: In the absence of cocaine, serotonin (5-HT) binding to 5-HT1B receptors in the ventral tegmental area (VTA) does not alter basal dopamine (DA) release in the nucleus accumbens (NA).B: In the presence of systemic or intra-VTA cocaine, 5-HT transporters are blocked by cocaine causing an increase in extracellular 5-HT in the VTA, and increased stimulation of 5-HT1B receptors on the terminals of GABAergic projections from the NA. GABA release from these terminals is decreased in response to 5-HT1B receptor stimulation, resulting in a disinhibition of the mesolimbic pathway and increased DA release in the NA.
Paper: Pharmacologic mechanisms of serotonergic regulation of dopamine neurotransmission. K.D. Alex, et al. Pharmacol Ther. ;113(2):296-320. PMC2562467, F1
Pathway figure: Pharmacologic mechanisms of serotonergic regulation of dopamine neurotransmission
